Caption: The possible site of action of A. calamus and/or its bioactive phytochemicals asarone (alpha (α)-and, beta (β)-asarone) in tumor cell metastasis, invasion, migration and angiogenesis. (A) The (β)-asarone decreases the expression of epithelial-mesenchymal transition (EMT) through upregulation of E-cadherin and down-regulation of vimentin or N-cadherin via inhibition of the expression of hnRNP A2/B1-mediated signaling pathway, thereby suggesting (β)-asarone may block the process of EMT process in cancerous cells. (B) Matrix metalloproteinases (MMPs) are involved in the hnRNP A2/B1-related cancer invasion, migration and metastasis. A. calamus and/or asarone suppresses the expression of matrix metalloproteinases (MMP-2, 9 and 14) and vascular endothelial growth factor (VEGF) thereby underlying the inhibitory effect on invasion, migration and metastasis. [Possible site of action of A. calamus and/or its bioactive phytochemicals asarone (alpha (α)-and, beta (β)-asarone) as observed in glioblastoma (U251 cells), colon cancer (LoVo cells), gastric cancer (SGC-7901, BGC-823 and MKN-28 cells) and prostate cancer (LNCaP cells)].
Paper: Experimental evidence for use of Acorus calamus (asarone) for cancer chemoprevention. Bhrigu Kumar Das, et al. Heliyon. 2019 May;5(5):e01585. PMC6513775, F5
Pathway figure: Acorus calamus (asarone) for cancer chemoprevention
